Alpha-ribazole biosynthesis in Vibrio campbellii (strain ATCC BAA-1116)

Class: Nucleoside biosynthesis

Sub-pathway: alpha-ribazole from 5,6-dimethylbenzimidazole
Step 1 of 2: Nicotinate-nucleotide--dimethylbenzimidazole phosphoribosyltransferase, gene cobT (VIBHAR_02126), UniProt A7MVW6, EC 2.4.2.21
  5,6-dimethylbenzimidazole + nicotinate beta-D-ribonucleotide = alpha-ribazole 5'-phosphate + nicotinate + H(+) [RHEA:11196]
  Function: Catalyzes the synthesis of alpha-ribazole-5'-phosphate from nicotinate mononucleotide (NAMN) and 5,6-dimethylbenzimidazole (DMB).
  Evidence for the pathway: by sequence model
